Relations of Homo sapiens PRSS58 in Comparative Toxicogenomics Database, through Pathway Commons

PRSS58 is affected by Resveratrol [PMID 23557933]; aflatoxin B1 [PMID 27153756]; benzo[a]pyrene [PMID 27901495]; valproic acid [PMID 29154799].